MIBiG BGC0003363:  Lusichelin A,  Lusichelin B,  Lusichelin C,  Lusichelin D and 1 more

Organism: Lusitaniella coriacea LEGE 07167 (NCBI taxon 945739)
Biosynthetic class: NRPS, Type I (thioesterases MGD2184368.1 (Type I)); PKS, Type I
Locus: JBBBDN010000002.1, positions 16803-74509. Evidence linking the locus to the compound: Correlation of genomic and metabolomic data [doi:10.1021/acs.jnatprod.5c00204]
Annotation: completeness unknown, quality questionable.

Compounds
-  Lusichelin A: C25H26N4O3S4, 558.0888 Da; SMILES C[C@@H](C[C@@H]1CSC(C2=CSC(/C=C\[C@H]3N=C(C4=C(O)C=CC=C4)SC3)=N2)=N1)C5=N[C@H](C(OC)=O)CS5; bioactivity: Cytotoxicity (tested, not observed), Other (tested, not observed); structure evidence: MS/MS [doi:10.1021/acs.jnatprod.5c00204]; NMR [doi:10.1021/acs.jnatprod.5c00204]; Other (genome mining) [doi:10.1021/acs.jnatprod.5c00204]
-  Lusichelin B: C25H26N4O3S4, 558.0888 Da; SMILES C[C@H](C[C@@H]1CSC(C2=CSC(/C=C\[C@H]3N=C(C4=C(O)C=CC=C4)SC3)=N2)=N1)C5=N[C@H](C(OC)=O)CS5; bioactivity: Cytotoxicity, Other (tested, not observed); structure evidence: MS/MS [doi:10.1021/acs.jnatprod.5c00204]; NMR [doi:10.1021/acs.jnatprod.5c00204]; Other (genome mining) [doi:10.1021/acs.jnatprod.5c00204]
-  Lusichelin C: C24H24N4O3S4, 544.0731 Da; SMILES C[C@H](C[C@@H]1CSC(C2=CSC(/C=C\[C@H]3N=C(C4=C(O)C=CC=C4)SC3)=N2)=N1)C5=N[C@H](C(O)=O)CS5; bioactivity: Cytotoxicity, Other (tested, not observed), Cytotoxicity (tested, not observed); structure evidence: MS/MS [doi:10.1021/acs.jnatprod.5c00204]; NMR [doi:10.1021/acs.jnatprod.5c00204]; Other (genome mining) [doi:10.1021/acs.jnatprod.5c00204]
-  Lusichelin D: C25H28N4O4S4, 576.0993 Da; SMILES C[C@H](C(N[C@@H](CS)C(OC)=O)=O)C[C@@H]1CSC(C2=CSC(/C=C\[C@H]3N=C(SC3)C4=C(C=CC=C4)O)=N2)=N1; structure evidence: Mass spectrometry [doi:10.1021/acs.jnatprod.5c00204]; NMR [doi:10.1021/acs.jnatprod.5c00204]; Other (genome mining) [doi:10.1021/acs.jnatprod.5c00204]
-  Lusichelin E: C25H28N4O4S4, 576.0993 Da; SMILES C[C@H](C[C@@H]1CSC(C2=CSC(/C=C\[C@H]3N=C(C4=C(O)C=CC=C4)SC3)=N2)=N1)C(N[C@H](C(OC)=O)CS)=O; structure evidence: Mass spectrometry [doi:10.1021/acs.jnatprod.5c00204]; NMR [doi:10.1021/acs.jnatprod.5c00204]; Other (genome mining) [doi:10.1021/acs.jnatprod.5c00204]

References: doi:10.1021/acs.jnatprod.5c00204